MNXR132753: carbonyl reductase (NADPH)

Reaction: 4-Oxononanal (MNXM14794) + NADP(+) (MNXM5) = H(+) (MNXM1) + NADPH (MNXM738702) + (E)-4-oxonon-2-enal (MNXM7935)
Mass and charge balanced.
Compounds:
- 4-Oxononanal (MNXM14794; chebi:171761), C9H16O2, charge 0, SMILES CCCCCC(=O)CCC=O
- NADP(+) (MNXM5; chebi:58349), C21H25N7O17P3, charge -3, SMILES NC(=O)C1=CC=C[N+]([C@@H]2O[C@H](COP(=O)([O-])OP(=O)([O-])OC[C@H]3O[C@@H](N4C=NC5=C4N=CN=C5N)[C@H](OP(=O)([O-])[O-])[C@@H]3O)[C@@H](O)[C@H]2O)=C1
- H(+) (MNXM1; mnx:PROTON), H, charge 1, SMILES [H+]
- NADPH (MNXM738702; chebi:57783), C21H26N7O17P3, charge -4, SMILES NC(=O)C1=CN([C@@H]2O[C@H](COP(=O)([O-])OP(=O)([O-])OC[C@H]3O[C@@H](N4C=NC5=C4N=CN=C5N)[C@H](OP(=O)([O-])[O-])[C@@H]3O)[C@@H](O)[C@H]2O)C=CC1
- (E)-4-oxonon-2-enal (MNXM7935; chebi:58972), C9H14O2, charge 0, SMILES CCCCCC(=O)/C=C/C=O
EC numbers: 1.1.1.184 (carbonyl reductase (NADPH))

The same reaction in each source database:
- SABIO-RK 6488: H+ + NADPH + 4-Oxonon-2-enal = NADP+ + 4-Oxononanal
